Organism: Mus musculus

Ligands in cell-cell communication lists:
Calm1 (Calmodulin-1): listed by OmniPath ligrecextra; PMID 16338416, 22518098, 20953164, 19279214, 17145710, 16299511, 15140941, 30348784, 30926461, 32012279, 36395884, 24862738, 25714924
E9QB01: listed by OmniPath ligrecextra; PMID 32196115
F6VBV0: listed by OmniPath ligrecextra; PMID 11438519

Receptor: A0A1W2P731